Anti-inflammatory pathway (SMP0125485, PW127041)

Organism: Homo sapiens
Category: Metabolite Pathway / Disease

Summary
As the bacteria are cleared, tryptophan levels continue to drop as the indole dioxygenase (IDO) enzyme becomes more active. IDO activation results in the generation (from tryptophan) of kynurenine (and its other metabolites) through a self-stimulating autocrine process. Kynurenine binds to the arylhydrocarbon receptor (AhR) found in most immune cells [5-7]. In addition to increased kynurenine production via IDO mediated synthesis, hyopalbuminemia can also lead to the release of bound kynurenine (and other immunosuppressive LysoPCs) into the bloodstream to fuel this kynurenine-mediated immunosuppression process. Regardless of the source of kynurenine, the kynurenine-bound AhR will migrate to the nucleus to bind to NF-kB which leads to more production of the IDO enzyme, which leads to more production of kynureneine and more loss of tryptophan. High kynurenine levels and low tryptophan levels leads to a shift in T-cell differentiation from a TH1 response (pro-inflammatory) to the production of Treg cells and an anti-inflammatory response [5-7]. This often marks the beginning of the body’s return to normal and the impending end of the bacterial infection. High kynurenine levels also lead to the production of more IL10R (the interluekin-10 receptor) via binding of kynurenine to the arylhydrocarbon receptor (AhR). Activated AhR effectively increases the anti-inflammatory response from interleukin 10 (an anti-inflammatory cytokine). Low tryptophan levels also lead to the activation of the general control non-depressible 2 kinase (GCN2K) pathway, which inhibits the mammalian target of rapamycin (mTOR), and protein kinase C signaling. This leads to T cell autophagy and anergy. High levels of kynurenine also lead to the inhibition of T cell proliferation through induction of T cell apoptosis [5-7]. After bacterial clearance, the anti-inflammatory pathway is further activated and the pro-inflammatory process further deactivated. With the bacteria cleared, the production of pro-inflammatory cytokines are reduced due to lack of activity from TLR4 and other TLR stimulation. Additionally, anti-inflammatory cytokines (IL-10 and IL-4) are induced leading to a shift in the T-cells from a pro-inflammatory TH1 response to an anti-inflammatory Treg response. Likewise, with this T-cell shift, levels of cortisol and epinephrine drop, as do levels of glucose and NO. Blood pressure begins to rise to normal. Kynurenine levels fall due to continued kynurenine metabolism and uptake by serum albumin. More tryptophan is released or produced to arrest the IDO synthesis (which reduces kynurenine levels) which further reduces activation of the arylhydrocarbon receptor (AhR) which leads to the de-activation of the NF-κB pathway, which leads to lower levels of pro-inflammatory cytokines. Itaconate, accumulated by pro-inflammatory B-cells and T-cells, promotes the post-transcriptional modification of KEAP1, which induces the expression of the antioxidant response and PPARγ. PPARγ inhibits the NF-κB pathway and induces the expression of anti-inflammatory genes while at the same time increasing fatty-acid β-oxidation and glutaminolysis. Glutamine and fatty acids fuel the TCA cycle to support oxidative-phosphorylation. Aerobic glycolysis stops. The accumulated lactate and α-Ketoglutarate promote cysteine modifications that induce the expression of anti-inflammatory genes. Lactate levels in the blood drop as do glucose levels. Macrophages and other T-cells and B-cells begin to die or apoptose, the number of white blood cells drops and the body returns to normal.

Proteins
Interleukin-4 (IL4, P05112); Solute carrier family 2, facilitated glucose transporter member 2 (SLC2A2, P11168); Solute carrier family 2, facilitated glucose transporter member 1 (SLC2A1, P11166); Solute carrier family 22 member 8 (SLC22A8, Q8TCC7); Solute carrier family 22 member 2 (SLC22A2, O15244); Mitochondrial dicarboxylate carrier (SLC25A10, Q9UBX3); Serum albumin (ALB, P02768); Aryl hydrocarbon receptor (AHR, P35869); TIR domain-containing adapter molecule 2 (TICAM2, Q86XR7); Large neutral amino acids transporter small subunit 1 (SLC7A5, Q01650); Transporter

Genes in the diagram
NFKB1, TLR4, IRF3, STAT1, IFNAR1, IFNAR2, IFNB1, TNF, IL6, IL1B, CRH, IL10RA, IDO1, KEAP1, NFE2L2, PPARG, ARG1, IL10, MRC1

Compounds and other labels in the diagram
Adrenocorticotropic hormone; Apoptosis; Cortisol; D-Glucose; Epinephrine; Fatty Acids; Formic acid; L-Glutamine; L-Kynurenine; L-Lactic acid; L-Tryptophan; Lipopolysaccharide; Liver; Macrophage; Manganese; MyD88; N'-Formylkynurenine; Nitric oxide; Oxygen; Water

References
PMID 2203531, PMID 2234062, PMID 1992489, PMID 9803267, PMID 8524823